7 reactions in ModelSEED biochemistry, ordered through shared intermediates.

1. UDP-N-acetylglucosamine => H2O + UDP-2-acetamido-2,6-dideoxy-beta-L-arabino-hexos-4-ulose
  UDP-N-acetylglucosamine hydro-lyase (inverting; UDP-2-acetamido-2,6-dideoxy-beta-L-arabino-hexos-4-ulose-forming), rxn16543; EC 4.2.1.115
2. 2-Oxoglutarate + UDP-2-amino-4-acetamido-2,4,6-trideoxy-beta-L-idopyranose <=> L-Glutamate + UDP-2-acetamido-2,6-dideoxy-beta-L-arabino-hexos-4-ulose
  unnamed reaction, rxn48067; dG'0 -6.6 +/- 0.6 kcal/mol (eQuilibrator)
3. Acetyl-CoA + UDP-2-amino-4-acetamido-2,4,6-trideoxy-beta-L-idopyranose <=> CoA + H+ + UDP-2,4-diacetamido-2,4,6-trideoxy-beta-L-idopyranose
  unnamed reaction, rxn46997; dG'0 -6.0 +/- 0.5 kcal/mol (eQuilibrator)
4. UDP-2,4-diacetamido-2,4,6-trideoxy-beta-L-idopyranose <=> UDP-2,4-diacetamido-2,4,6-trideoxy-beta-L-gulopyranose
  unnamed reaction, rxn44702; dG'0 0.0 +/- 0.0 kcal/mol (eQuilibrator)
5. H2O + UDP-2,4-diacetamido-2,4,6-trideoxy-beta-L-gulopyranose => UDP + H+ + 2,4-diacetamido-2,4,6-trideoxy-beta-L-gulopyranose
  unnamed reaction, rxn48562; dG'0 -5.2 +/- 0.4 kcal/mol (eQuilibrator)
6. H2O + Phosphoenolpyruvate + 2,4-diacetamido-2,4,6-trideoxy-beta-L-gulopyranose => Phosphate + 5,7-diacetamido-3,5,7,9-tetradeoxy-L-glycero-D-galacto-non-2-ulosonate
  unnamed reaction, rxn45833; dG'0 -13.8 +/- 0.4 kcal/mol (eQuilibrator)
7. CTP + 5,7-diacetamido-3,5,7,9-tetradeoxy-L-glycero-D-galacto-non-2-ulosonate => PPi + 8eLeg5Ac7Ac
  unnamed reaction, rxn42205

Name of this MetaCyc pathway: CMP-diacetamido-8-epilegionaminic acid biosynthesis
Classes: CMP-sugar Biosynthesis; Sugar Nucleotide Biosynthesis; Sugar Biosynthesis; Carbohydrate Biosynthesis